Organism: Lactococcus lactis subsp. cremoris (strain SK11)

Sub-pathway: 1,4-dihydroxy-2-naphthoate from chorismate
Step 2 of 7: 2-succinyl-5-enolpyruvyl-6-hydroxy-3-cyclohexene-1-carboxylate synthase, gene menD (LACR_0773), UniProt Q030P1, EC 2.2.1.9
  isochorismate + 2-oxoglutarate + H(+) = 5-enolpyruvoyl-6-hydroxy-2-succinyl-cyclohex-3-ene-1-carboxylate + CO2 [RHEA:25593]
  Cofactors: Mg(2+), Mn(2+), thiamine diphosphate
  Function: Catalyzes the thiamine diphosphate-dependent decarboxylation of 2-oxoglutarate and the subsequent addition of the resulting succinic semialdehyde-thiamine pyrophosphate anion to isochorismate to yield 2-succinyl-5-enolpyruvyl-6-hydroxy-3-cyclohexene-1-carboxylate (SEPHCHC).
  Evidence for the pathway: by sequence model

Pathway: 1,4-dihydroxy-2-naphthoate biosynthesis (quinol/quinone metabolism) in Lactococcus lactis subsp. cremoris (strain SK11).
